pentose phosphate pathway (oxidative branch) II

2 reactions in ModelSEED biochemistry, ordered through shared intermediates.

1. D-arabino-hex-3-ulose-6-phosphate formaldehyde-lyase (D-ribulose-5-phosphate-forming) (rxn03643): Formaldehyde + D-Ribulose5-phosphate <=> D-arabino-6-Phospho-hex-3-ulose. EC 4.1.2.43; dG'0 -6.1 +/- 0.0 kcal/mol (openTECR)
2. D-arabino-hex-3-ulose-6-phosphate isomerase (rxn16622): D-arabino-6-Phospho-hex-3-ulose <=> beta-D-Fructose 6-phosphate. EC 5.3.1.27; dG'0 -3.2 +/- 0.0 kcal/mol (openTECR)

Classes: Pentose Phosphate Pathways; Formaldehyde Assimilation; Formaldehyde Oxidation; C1 Compound Utilization and Assimilation; Generation of Precursor Metabolite and Energy; Degradation/Utilization/Assimilation

Contained in: formaldehyde oxidation I; formaldehyde assimilation II (assimilatory RuMP Cycle)